Lutein (cpd05508) in ModelSEED biochemistry

formula C40H56O2, charge 0, mass 568.0; SMILES CC1=C[C@H](O)CC(C)(C)[C@H]1/C=C/C(C)=C/C=C/C(C)=C/C=C/C=C(C)/C=C/C=C(C)/C=C/C1=C(C)C[C@@H](O)CC1(C)C; InChIKey KBPHJBAIARWVSC-RGZFRNHPSA-N

Synonyms: (3R,3'R)-dihydroxy-alpha-carotene; (3R,3'R,6'R)-beta,epsilon-carotene-3,3'-diol; (3R,3'R,6S)-4,5-DIDEHYDRO-5,6-DIHYDRO-BETA,BETA-CAROTENE-3,3'-DIOL; Bo-Xan; E 161b; Xanthophyll

KEGG C08601; MetaCyc CPD1F-119; ChEBI 28838; BiGG lut

Formed in:
- O2- + alpha-Carotene => Lutein (rxn04773)
- alpha-Carotene => Lutein (rxn07176)
- Zeinoxanthin => Lutein (rxn07362, EC 1.14.99.45)
- NADH + O2 + H+ + alpha-Cryptoxanthin => H2O + NAD + Lutein (rxn15706, EC 1.14.13.129)
- NADPH + O2 + H+ + Zeinoxanthin => H2O + NADP + Lutein (rxn24124, EC 1.14.99.45)
- NADPH + O2 + Zeinoxanthin => NADP + Lutein (rxn30862)
- alpha-Cryptoxanthin => Lutein (rxn31353, EC 1.14.13.-)
- H2O + alpha-Cryptoxanthin <=> 2 H+ + Lutein (rxn32769)
- NADPH + O2 + H+ + alpha-Cryptoxanthin => H2O + NADP + Lutein (rxn34641)
- O2 + Zeinoxanthin + AH2 <=> H2O + Lutein + A (rxn39818)
- O2 + Zeinoxanthin + Reduced flavin <=> H2O + H+ + Lutein + Flavin (rxn42299)
- O2 + Zeinoxanthin + reduced [NADPH--hemoprotein reductase] <=> H2O + H+ + Lutein + oxidized [NADPH--hemoprotein reductase] (rxn54277)
Consumed in:
- 2 O2 + Lutein => 3-hydroxy-9-apo-delta-caroten-9-one + 3-hydroxy-9-apo-beta-caroten-9-one + 4,9-dimethyldodeca-2,4,6,8,10-pentaene-1,12-dial (rxn24497, EC 1.14.99.-)
- NADPH + O2 + H+ + Lutein <=> H2O + NADP + Loroxanthin (rxn34647)
- Lutein => (3R,3'S)-beta,beta-carotene-3,3'-diol (rxn48007, EC 5.3.3.22)
- O2 + Lutein => (3R)-3-hydroxy-10'-apo-beta-carotenal + (3R,6R)-hydroxy-alpha-ionone (rxn56524)
- O2 + Lutein => 3-hydroxy-9-apo-beta-caroten-9-one + (3R,6R)-3-hydroxy-10'-apo-alpha-carotenal (rxn56525)